MPP1: pathway-derived functional interactions
Reactome functional interaction network. Organism: Homo sapiens.

- MPP1 is acted on by [activation] OTOG, OTOGL, STRC.
- MPP1 is functionally linked, without direction, to [same complex] CASK, CDH23, CIB2, CLIC5, EPB41L1, EPB41L3, EPS8, EPS8L2, ESPN, ESPNL, EZR, FSCN2, GRXCR1, GRXCR2, GSN, LHFPL5, MSN, MYH9, MYO15A, MYO1C, MYO3A, MYO3B, MYO7A, PCDH15, PJVK, PLS1, RDX, RIPOR2, SPTAN1, SPTBN1, TMC1, TMC2, TMIE, TPRN, TRIOBP, TWF1, TWF2, USH1C, USH1G, WHRN, XIRP2.